Metabolic reprogramming in colon cancer
Organism: Homo sapiens. WikiPathways WP4290.
Classified as: altered carbohydrate metabolic pathway; colorectal cancer; cancer pathway

Metabolic reprogramming in colon cancer. This pathway was created from a figure by Vasaikar S and Zhang B, Baylor College of Medicine, June 2018.

Interactions (the order is not curated; it follows the arrows of the diagram):
1. glucose -> G6P [tumor cell] (catalysed by HK3 [tumor cell], SLC2A1 [tumor cell])
2. G6P [tumor cell] -> 6PGA [tumor cell] (catalysed by G6PD [tumor cell]; dashed line)
3. G6P [tumor cell] -> F6P [tumor cell] (catalysed by GPI [tumor cell])
4. 6PGA [tumor cell] => Ri5P [tumor cell] (catalysed by PGD [tumor cell])
5. Ri5P [tumor cell] => R5P [tumor cell] (catalysed by RPIA [tumor cell])
6. R5P [tumor cell] => S7P [tumor cell] (catalysed by TKT [tumor cell])
7. R5P [tumor cell] -> [Nucleotide synthesis] [tumor cell] (dashed line)
8. S7P [tumor cell] => E4P [tumor cell] (catalysed by TALDO1 [tumor cell])
9. [Nucleotide synthesis] [tumor cell] -> [Cell cycle Proliferation] [nucleus] (dashed line)
10. F6P [tumor cell] -> F1,6P [tumor cell] (catalysed by PFKL [tumor cell])
11. F1,6P [tumor cell] -> G3P [tumor cell] (catalysed by ALDOB [tumor cell])
12. G3P [tumor cell] -> 1,3BPG [tumor cell] (catalysed by GAPDH [tumor cell])
13. 1,3BPG [tumor cell] -> 3PG [tumor cell] (catalysed by PGK1 [tumor cell])
14. 3PG [tumor cell] -> 3PHP [tumor cell]
15. 3PG [tumor cell] -> 2PG [tumor cell] (catalysed by PGAM1 [tumor cell])
16. 3PHP [tumor cell] -> Phosphoserine [tumor cell] (catalysed by PSAT1 [tumor cell])
17. Phosphoserine [tumor cell] -> serine [tumor cell] (catalysed by PSPH [tumor cell])
18. serine [tumor cell] -> glycine [tumor cell] (catalysed by SHMT2 [tumor cell])
19. glycine [tumor cell] -> IMP [tumor cell] (catalysed by PAICS [tumor cell])
20. 2PG [tumor cell] -> PEP [tumor cell] (catalysed by ENO1 [tumor cell])
21. PEP [tumor cell] -> Pyruvate [tumor cell] (catalysed by PKM [tumor cell])
22. Pyruvate [tumor cell] => Lactate [tumor cell] (catalysed by LDHA [tumor cell])
23. Pyruvate [tumor cell] -> Acetyl-CoA [mitochondria] (catalysed by (PDHA1, PDHB))
24. Lactate [tumor cell] -> Lactate (catalysed by SLC16A3)
25. TIGAR [tumor cell] -| PFKL [tumor cell]
26. [Purine synthesis] [tumor cell] -> [Cell cycle Proliferation] [nucleus] (dashed line)
27. [Amino acid synthesis] [tumor cell] -> [Cell cycle Proliferation] [nucleus] (dashed line)
28. IC [mitochondria] <-> citrate [mitochondria] (catalysed by ACO2 [mitochondria])
29. IC [mitochondria] -> KG [mitochondria] (catalysed by IDH3A [mitochondria], IDH2 [mitochondria])
30. citrate [mitochondria] -> Acetyl-CoA [tumor cell] (catalysed by ACLY [tumor cell])
31. Acetyl-CoA [tumor cell] -> lipids [tumor cell] (catalysed by FASN [tumor cell])
32. KG [mitochondria] => S-CoA [mitochondria] (catalysed by DLST [mitochondria])
33. S-CoA [mitochondria] <-> fumarate [mitochondria] (catalysed by (SUCLG2, SDHB))
34. fumarate [mitochondria] -> Malate [mitochondria] (catalysed by FH [mitochondria])
35. Malate [mitochondria] -> OAA [mitochondria] (catalysed by MDH2 [mitochondria])
36. OAA [mitochondria] + Acetyl-CoA [mitochondria] -> citrate [mitochondria]
37. glutamine -> glutamine [tumor cell] (catalysed by SLC1A5 [tumor cell])
38. glutamine [tumor cell] -> glutamate [tumor cell] + NH₃ [tumor cell] (catalysed by GLS [tumor cell])
39. glutamate [tumor cell] -> Asparagine [tumor cell] (catalysed by GOT2 [tumor cell])
40. glutamate [tumor cell] -> Proline [tumor cell] (catalysed by (PYCR1, PYCR2))
41. glutamate [tumor cell] -> Glutathione [tumor cell]
42. glutamate [tumor cell] -> KG [mitochondria] + NH₃ [tumor cell] (catalysed by GLUD1 [tumor cell])
43. Glutathione [tumor cell] -| ROS [tumor cell]
44. NH₃ [tumor cell] -> pH balance Nitrogen source [tumor cell]

Genes and proteins (40): GOT2, PSAT1, GLUD1, G6PD, GLS, SLC1A5, PYCR1, HK3, GPI, TIGAR, PFKL, GAPDH, ALDOB, PGK1, PGAM1, LDHA, ENO1, PKM, SLC16A3, PDHA1, PDHB, ACO2, SUCLG2, DLST, IDH2, FH, MDH2, SDHB, IDH3A, ACLY, FASN, PSPH, SHMT2, PAICS, TALDO1, RPIA, TKT, PGD, PYCR2, SLC2A1

Metabolites: NH₃, Phosphoserine, IC, glucose, lipids, IMP, glutamate, KG, 3PHP, Asparagine, G6P, F6P, G3P, F1,6P, 2PG, 1,3BPG, 3PG, Lactate, Pyruvate, PEP, Acetyl-CoA, Malate, OAA, citrate, fumarate, S-CoA, serine, glycine, S7P, R5P, 6PGA, E4P, Ri5P, glutamine, Glutathione, ROS, Proline

Linked pathways: Cell cycle Proliferation; Purine synthesis; Nucleotide synthesis; Amino acid synthesis
Diagram labels: Pentose phosphate pathway; Glycolysis; Nucleus; Amino acid synthesis; Lipid synthesis; Tumor cell; 3Carbon source; Warburg effect; TCA cycle; Mitochondria; Oxidative phosphorylation
Notes on components:
- S-CoA: The ChEBI ID with the correct charge is: 57292
References:
- Sazanov LA et al. (1994) Proton-translocating transhydrogenase and NAD- and NADP-linked isocitrate dehydrogenases operate in a substrate cycle which contributes to fine regulation of the tricarboxylic acid cycle activity in mitochondria. FEBS Lett. PMID 8187868
- Comte B et al. (2002) Reverse flux through cardiac NADP(+)-isocitrate dehydrogenase under normoxia and ischemia. Am J Physiol Heart Circ Physiol. PMID 12234803
- Liu TC et al. (1993) Identification of two missense mutations in a dihydrolipoamide dehydrogenase-deficient patient. Proc Natl Acad Sci U S A. PMID 8506365
- Hoek JB et al. (1988) Physiological roles of nicotinamide nucleotide transhydrogenase. Biochem J. PMID 3052428
- Gabriel JL et al. (1986) Activity of purified NAD-specific isocitrate dehydrogenase at modulator and substrate concentrations approximating conditions in mitochondria. Metabolism. PMID 3724458
- Des Rosiers C et al. (1994) Reversibility of the mitochondrial isocitrate dehydrogenase reaction in the perfused rat liver. Evidence from isotopomer analysis of citric acid cycle intermediates. J Biol Chem. PMID 7961626
- Bricker DK et al. (2012) A mitochondrial pyruvate carrier required for pyruvate uptake in yeast, Drosophila, and humans. Science. PMID 22628558
- Vasaikar S et al. (2019) Proteogenomic Analysis of Human Colon Cancer Reveals New Therapeutic Opportunities. Cell. PMID 31031003
- Lambeth DO et al. (2004) Expression of two succinyl-CoA synthetases with different nucleotide specificities in mammalian tissues. J Biol Chem. PMID 15234968